Organism: Saccharomyces cerevisiae S288C
EC: 3.5.1.1
Copies in the complex: 4

Reactions catalysed
L-Asparagine + Water => L-Aspartic acid + Ammonium

Enzyme or complex: asparaginase (L-asparaginase 1, ASP1, UniProt P38986)